SNTB2 (syntrophin, beta 2 (dystrophin-associated protein A1, 59kDa, basic component 2))
Signalling relations curated in SPIKE. Organism: Homo sapiens.

- Interacts with: PTPRN (IP) [PMID 11043403, 16713569]; DMD (Y2H) [PMID 17145710]; DTNA (IP) [PMID 16713569]; UTRN (Y2H) [PMID 8576247, 17145710]; ABCA1 (Y2H) [PMID 12054535, 17145710]; ERBB4 (Y2H) [PMID 10725395, 17145710]